Candidate Homo sapiens genes, from OCR of the figure and alias matching: TLR7, TLR9, TLR8

Caption: Crosstalk between immune cells and myofibers in aging skeletal muscle. Senescent neutrophils exhibit impaired phagocytosis, while excessive production of ROS and NETs damages myofibers. It demonstrates hyperactivation of the PI3K pathway, secreting TNF-α to activate TLR7/8/9-mediated ERK1/2 phosphorylation in FAPs, thereby promoting fibrogenic differentiation and compromising muscle force generation. M1 macrophages in the aged SMME exacerbate inflammation and oxidative stress, leading to myofiber atrophy. And M2 macrophages promote IMAT to influence muscle force generation. Senescent NK cells show diminished immune surveillance capacity and senescent B cells exhibit reduced antibody secretion, but their crosstalk with myofibers remains elusive. Critically, senescent T cells secrete elevated levels of IFN-γ, inducing mitochondrial dysfunction in myofibers and accelerating muscle degeneration. Abbreviations: ERK, extracellular regulated protein kinase; FAPs, fibro/adipogenic progenitors; IFN-γ, interferon-gamma; IMAT, intramuscular infiltration of adipose tissue; NET, neutrophil extracellular trap; PI3K, phosphoinositide 3-kinase; ROS, reactive oxygen species; TLR, toll-like receptor; TNF, tumor necrosis factor
Paper: Aging induces sarcopenia by disrupting the crosstalk between the skeletal muscle microenvironment and myofibers. Ning Wang, et al. J Adv Res. 2026 Apr;82(NA). PMC13000950, F2
Pathway figure: Crosstalk between immune cells and myofibers in aging skeletal muscle
